Reactions of EC class 1.14.13 outside named pathways (BKMS-react) (part 2 of 2)

-  (EC 1.14.13): 7-deoxyloganetin + dioxygen + NADPH + H+ = loganetin + H2O + NADP+
   note: natural substrates
   ids: MetaCyc RXN-15239
- monocyclic monoterpene ketone monooxygenase (EC 1.14.13.105): 1-hydroxymenth-8-en-2-one + dioxygen + NADPH = 3-isopropenyl-6-oxoheptanoate + H2O + NADP+
   note: natural substrates
   ids: MetaCyc RXN-15253
-  (EC 1.14.13): long-chain fatty acyl-CoA + dioxygen + NADPH + H+ = omega-hydroxy fatty acyl-CoA + NADP+ + H2O
   note: natural substrates, generic
   ids: MetaCyc RXN-16123
-  (EC 1.14.13): (3S,3'S)-astaxanthin + NADH + H+ + dioxygen = 2,3,2,3'-tetrahydroxy-beta,beta-carotene-4,4'-dione + NAD+ + H2O
   note: natural substrates
   ids: MetaCyc RXN-16438
-  (EC 1.14.13): adonixanthin + NADH + H+ + dioxygen = 2,3,2,3'-tetrahydroxy-beta,beta-caroten-4-one + NAD+ + H2O
   note: natural substrates
   ids: MetaCyc RXN-16441
-  (EC 1.14.13): canthaxanthin + NADH + H+ + dioxygen = 2,2'-dihydroxycanthaxanthin + NAD+ + H2O
   note: natural substrates
   ids: MetaCyc RXN-16444
-  (EC 1.14.13.M7): tirandamycin F + dioxygen + NADPH + H+ = tirandamycin E + H2O + NADP+
   note: The identity of the enzyme catalyzing this hypothetical reaction in the |FRAME: CPD-18214| biosynthetic pathway is not known |CITS: [21456513]|.; natural substrates
   ids: MetaCyc RXN-16896
-  (EC 1.14.13.M8): tirandamycin C + dioxygen + NADPH + H+ = tirandamycin F + H2O + NADP+
   note: The identity of the enzyme catalyzing this hypothetical reaction in the |FRAME: CPD-18214| biosynthetic pathway is not known |CITS: [21456513]|.; natural substrates
   ids: MetaCyc RXN-16897
-  (EC 1.14.13.M9): tirandamycin A + dioxygen + NADPH + H+ = tirandamycin B + H2O + NADP+
   note: The identity of the enzyme catalyzing this hypothetical reaction in the |FRAME: CPD-18214| biosynthetic pathway is not known |CITS: [21456513]|.; natural substrates
   ids: MetaCyc RXN-16898
-  (EC 1.14.13): 4-hydroxyprotoasukamycin + NADH + dioxygen + H+ = asukamycin + NAD+ + H2O
   note: natural substrates
   ids: MetaCyc RXN-17360
- F-actin monooxygenase (EC 1.14.13.225): [F-actin]-L-methionine44 + NADPH + dioxygen + H+ = [F-actin]-L-methionine44-(R)-S-oxide + NADP+ + H2O
   note: natural substrates
   ids: MetaCyc RXN-17512
- F-actin monooxygenase (EC 1.14.13.225): [F-actin]-L-methionine47 + NADPH + dioxygen + H+ = [F-actin]-L-methionine47-(R)-S-oxide + NADP+ + H2O
   note: natural substrates
   ids: MetaCyc RXN-17513
-  (EC 1.14.13.M33): phenol + dioxygen + NADH + H+ = hydroquinone + NAD+ + H2O
   note: natural substrates
   ids: MetaCyc RXN-17570
-  (EC 1.14.13.M31): butan-2-one + dioxygen + NADH + H+ = 1-hydroxy-2-butanone + NAD+ + H2O
   note: natural substrates
   ids: MetaCyc RXN-17575
-  (EC 1.14.13.M32): butan-2-one + dioxygen + NADH + H+ = ethyl acetate + NAD+ + H2O
   note: natural substrates
   ids: MetaCyc RXN-17576
- alkene monooxygenase (EC 1.14.13.69): styrene + dioxygen + NADH + H+ = (R)-2-phenyloxirane + H2O + NAD+
   note: natural substrates
   ids: MetaCyc RXN-17597
- tert-butyl alcohol monooxygenase (EC 1.14.13.229): propan-2-ol + dioxygen + NADPH + H+ = propane-1,2-diol + NADP+ + H2O
   note: natural substrates
   ids: MetaCyc RXN-17620
- alkene monooxygenase (EC 1.14.13.69): trans-2-butene + dioxygen + NADH + H+ = trans-2R,3R-epoxybutane + H2O + NAD+
   note: natural substrates
   ids: MetaCyc RXN-17624
-  (EC 1.14.13.M41): tert-amyl alcohol + dioxygen + NADPH + H+ = 2-methyl-butane-1,2-diol + NADP+ + H2O
   note: natural substrates
   ids: MetaCyc RXN-17666
-  (EC 1.14.13.M41): tert-amyl alcohol + dioxygen + NADPH + H+ = 3-methyl-butane-1,3-diol + NADP+ + H2O
   note: natural substrates
   ids: MetaCyc RXN-17667
-  (EC 1.14.13.M41): tert-amyl alcohol + dioxygen + NADPH + H+ = 2-methyl-butan-2,3-diol + NADP+ + H2O
   note: natural substrates
   ids: MetaCyc RXN-17668
-  (EC 1.14.13): (2-aminobenzoyl)acetate + dioxygen + NADPH + H+ = 2-(hydroxylamino)benzoylacetate + H2O + NADP+
   note: natural substrates
   ids: MetaCyc RXN-17712
- tetracycline 11a-monooxygenase (EC 1.14.13.231): tigecycline + dioxygen + NADPH + H+ = 11-hydroxytigecycline + H2O + NADP+
   note: natural substrates
   ids: MetaCyc RXN-17969
- carnitine monooxygenase (EC 1.14.13.239): gamma-butyrobetaine + dioxygen + NADPH + H+ = succinate semialdehyde + trimethylamine + NADP+ + H2O
   note: natural substrates
   ids: MetaCyc RXN-18258
- carnitine monooxygenase (EC 1.14.13.239): gamma-butyrobetaine + dioxygen + NADH + H+ = succinate semialdehyde + trimethylamine + NAD+ + H2O
   note: natural substrates
   ids: MetaCyc RXN-18258_WOP
- carnitine monooxygenase (EC 1.14.13.239): choline + dioxygen + NADPH + H+ = glycolaldehyde + trimethylamine + NADP+ + H2O
   note: natural substrates
   ids: MetaCyc RXN-18376
- carnitine monooxygenase (EC 1.14.13.239): choline + dioxygen + NADH + H+ = glycolaldehyde + trimethylamine + NAD+ + H2O
   note: natural substrates
   ids: MetaCyc RXN-18376_WOP
-  (EC 1.14.13.M56): 2-methoxy-6-(all-trans-polyprenyl)phenol + dioxygen + NADPH + H+ = 2-methoxy-6-all-trans-polyprenyl-1,4-benzoquinol + H2O + NADP+
   note: natural substrates, generic, polymer
   ids: MetaCyc RXN-18460
-  (EC 1.14.13): 5-methyl-N-(4-nitrophenyl)thiophene-2-carboxamide + NADPH + dioxygen + H+ = 5-methyl-N-(4-nitrophenyl)-1-oxo-1lambda4-thiophene-2-carboxamide + NADP+ + H2O
   note: natural substrates
   ids: MetaCyc RXN-18716
-  (EC 1.14.13): 5-methyl-N-(4-nitrophenyl)-1-oxo-1lambda4-thiophene-2-carboxamide + NADPH + dioxygen + H+ = 5-methyl-N-(4-nitrophenyl)-1,1-dioxo-1lambda6-thiophene-2-carboxamide + NADP+ + H2O
   note: natural substrates
   ids: MetaCyc RXN-18717
-  (EC 1.14.13): 2-((2-(1,3-dioxan-2-yl)ethyl)thio)-5-phenyl-1,3,4-oxadiazole + NADPH + dioxygen + H+ = 2-[2-(1,3-dioxan-2-yl)ethanesulfinyl]-5-phenyl-1,3,4-oxadiazole + NADP+ + H2O
   note: natural substrates
   ids: MetaCyc RXN-18718
-  (EC 1.14.13): ethionamide + NADPH + dioxygen + H+ = 2-ethyl-4-amidopyridine + NADP+ + H2O + sulfur dioxide
   note: natural substrates
   ids: MetaCyc RXN-18720
-  (EC 1.14.13.M64): putrescine + dioxygen + NADPH + H+ = 2-hydroxyputrescine + H2O + NADP+
   note: natural substrates
   ids: MetaCyc RXN-18734
- flavin-containing monooxygenase (EC 1.14.13.8): amphetamine + dioxygen + NADPH = N-(1-phenylpropan-2-yl)hydroxylamine + H2O + NADP+
   note: natural substrates
   ids: MetaCyc RXN-19391
- flavin-containing monooxygenase (EC 1.14.13.8): N-(1-phenylpropan-2-yl)hydroxylamine + dioxygen + NADPH + H+ = (E)-N-(1-phenylpropan-2-ylidene)hydroxylamine + H2O + NADP+
   note: The reaction proceeds as N-hydroxylation, producing an unstable N,N-dihydroxylated intermediate that dehydrates to produce mainly the trans oxime |CITS: [10027866]|.; natural substrates
   ids: MetaCyc RXN-19392
- flavin-containing monooxygenase (EC 1.14.13.8): methamphetamine + dioxygen + NADPH = N-methyl-N-[(2S)-1-phenylpropan-2-yl]hydroxylamine + H2O + NADP+
   note: natural substrates
   ids: MetaCyc RXN-19393
- flavin-containing monooxygenase (EC 1.14.13.8): N-methyl-N-[(2S)-1-phenylpropan-2-yl]hydroxylamine + dioxygen + NADPH + H+ = (Z)-methyl(oxido)(1-phenylpropan-2-ylidene)azanium + H2O + NADP+
   note: The reaction proceeds as N-hydroxylation, producing an unstable N,N-dihydroxylated intermediate that dehydrates to produce a nitrone compound. The nitro ne is not indefinitely stable and eventually hydrolyzes to form |FRAME: CPD-7233|  |CITS: [10027866]|.; natural substrates
   ids: MetaCyc RXN-19394
- 4beta-methylsterol monooxygenase (EC 1.14.13.246): 4,4-dimethyl-5alpha-cholest-7-en-3beta-ol + dioxygen + NADH + H+ = 3beta-hydroxy-4alpha-methyl-5alpha-cholest-7-ene-4beta-carboxylate + NAD+ + H2O
   note: natural substrates
   ids: MetaCyc RXN-20099
-  (EC 1.14.13.M73): 7-(3-amino-5-hydroxyphenyl)-7-hydroxy-2,6-dimethyl-3,5-dioxoheptanoyl-[ansamycin PKS] + dioxygen + NADPH + H+ = 7-(3-amino-2,5-dihydroxyphenyl)-7-hydroxy-2,6-dimethyl-3,5-dioxoheptanoyl-[ansaycin PKS] + H2O + NADP+
   note: natural substrates
   ids: MetaCyc RXN-20274
-  (EC 1.14.13.M76): decan-4-one + NADPH + H+ + dioxygen = hexyl butanoate + NADP+ + H2O
   note: natural substrates
   ids: MetaCyc RXN-21010
-  (EC 1.14.13.M76): decan-3-one + NADPH + H+ + dioxygen = heptyl propanoate + NADP+ + H2O
   note: natural substrates
   ids: MetaCyc RXN-21011
-  (EC 1.14.13.M76): decan-3-one + NADPH + H+ + dioxygen = ethyl octanoate + NADP+ + H2O
   note: natural substrates
   ids: MetaCyc RXN-21012
-  (EC 1.14.13.M76): decan-2-one + NADPH + H+ + dioxygen = octyl acetate + NADP+ + H2O
   note: natural substrates
   ids: MetaCyc RXN-21013
- chlorophyllide-a oxygenase (EC 1.14.13.122): chlorophyllide a2 + dioxygen + NADPH + H+ = chlorophyllide b2 + H2O + NADP+
   note: natural substrates
   ids: MetaCyc RXN-21287
-  (EC 1.14.13.M81): 4-hydroxy-3-polyprenylbenzoate + dioxygen + NADPH + H+ = 3,4-dihydroxy-5-all-trans-polyprenylbenzoate + H2O + NADP+
   note: natural substrates, generic, polymer
   ids: MetaCyc RXN-21500
- 4-hydroxyphenylacetate 1-monooxygenase (EC 1.14.13.18): (4-hydroxyphenoxy)acetate + dioxygen + NADPH + H+ = 1,4-benzoquinone + glycolate + H2O + NADP+
   note: natural substrates
   ids: MetaCyc RXN-22060
- 4-hydroxyphenylacetate 1-monooxygenase (EC 1.14.13.18): (4-hydroxyphenoxy)acetate + dioxygen + NADH + H+ = 1,4-benzoquinone + glycolate + H2O + NAD+
   note: natural substrates
   ids: MetaCyc RXN-22060_WOP
-  (EC 1.14.13.M34): hydroxyacetone + dioxygen + NADPH = acetate + formaldehyde + H2O + NADP+
   note: natural substrates
   ids: MetaCyc RXN-8633
- monocyclic monoterpene ketone monooxygenase (EC 1.14.13.105): dihydrocarvone + NADPH + H+ + dioxygen = 4-isopropenyl-7-methyloxepan-2-one + NADP+ + H2O
   note: natural substrates
   ids: MetaCyc RXN-9390
- monocyclic monoterpene ketone monooxygenase (EC 1.14.13.105): (+)-dihydrocarvone + NADPH + H+ + dioxygen = (3R,6R)-6-isopropenyl-3-methyloxepan-2-one + NADP+ + H2O
   note: natural substrates
   ids: MetaCyc RXN-9396
- monocyclic monoterpene ketone monooxygenase (EC 1.14.13.105): menthone + NADPH + H+ + dioxygen = 7-isopropyl-4-methyloxepan-2-one + NADP+ + H2O
   note: natural substrates
   ids: MetaCyc RXN-9440
-  (EC 1.14.13): 2-chloro-4-methylphenol + dioxygen + NADPH + H+ = 3-chloro-5-methylcatechol + H2O + NADP+
   note: natural substrates
   ids: MetaCyc RXN-9900
-  (EC 1.14.13): [a protein chain elongation factor EF-P]-N-(beta-L-lysyl)-L-lysine34 + dioxygen + NADPH + H+ = [protein chain elongation factor EF-P]-N-(beta-lysyl)-5-hydroxy-L-lysine34 + H2O + NADP+
   note: natural substrates, protein
   ids: MetaCyc RXN0-7000
- asperlicin C monooxygenase (EC 1.14.13.216): asperlicin C + FADH2 + O2 = asperlicin E + FAD + H2O
   note: natural substrates
   ids: BRENDA BS434614
- flavin-containing monooxygenase (EC 1.14.13.8): benzylamine + [reduced NADPH-hemoprotein reductase] + O2 = benzylamine N-oxide + [oxidized NADPH-hemoprotein reductase] + H2O
   note: natural substrates, protein
   ids: BRENDA BS386384
- 3-hydroxybenzoate 4-monooxygenase (EC 1.14.13.23): 3-hydroxybenzoate + [reduced NADPH-hemoprotein reductase] + O2 = 3,4-dihydroxybenzoate + [oxidized NADPH-hemoprotein reductase] + H2O
   note: natural substrates, protein
   ids: BRENDA BS288472
- tetracenomycin A2 monooxygenase-dioxygenase (EC 1.14.13.200): tetracenomycin B2 + 2 O2 + 2 NADH + 2 H+ = 8-demethyl tetracenomycin C + 2 NAD+ + H2O
   note: natural substrates
   ids: BRENDA BS429406_WOP
- tetracenomycin A2 monooxygenase-dioxygenase (EC 1.14.13.200): tetracenomycin A2 + 2 O2 + 2 NADH + 2 H+ = tetracenomycin C + 2 NAD+ + H2O
   note: natural substrates
   ids: BRENDA BR51077_WOP
- vanillate monooxygenase (EC 1.14.13.82): isovanillic acid + NADH + H+ + O2 = protocatechuic acid + NAD+ + H2O + formaldehyde
   note: natural substrates
   ids: BRENDA BS386511_WOP
- limonene 1,2-monooxygenase (EC 1.14.13.107): (S)-limonene + NADH + H+ + O2 = 1,2-epoxymenth-8-ene + NAD+ + H2O
   note: natural substrates
   ids: BRENDA BR49011_WOP
- L-lysine N6-monooxygenase (NADPH) (EC 1.14.13.59): L-lysine + NADH + H+ + O2 = N6-hydroxy-L-lysine + NAD+ + H2O
   note: natural substrates
   ids: BRENDA BS428732
- methane monooxygenase (soluble) (EC 1.14.13.25); monooxygenase CYP119A2 (EC 1.14.13.B28): styrene + NADH + H+ + O2 = styrene epoxide + NAD+ + H2O
   note: natural substrates
   ids: BRENDA BR50845
- flavin-containing monooxygenase (EC 1.14.13.8): hypotaurine + NADH + H+ + O2 = taurine + NAD+ + H2O
   note: natural substrates
   ids: BRENDA BS461620
- 3-hydroxybenzoate 4-monooxygenase (EC 1.14.13.23): 3-hydroxybenzoate + NADH + O2 = 3,4-dihydroxybenzoate + NAD+ + H2O
   note: natural substrates
   ids: BRENDA BS287954
- flavin-containing monooxygenase (EC 1.14.13.8): N,N-dimethylaniline + NADH + H+ + O2 = N,N-dimethylaniline N-oxide + NAD+ + H2O
   note: natural substrates
   ids: BRENDA BS440331
- alkene monooxygenase (EC 1.14.13.69): isoprene + NADH + H+ + O2 = isoprene epoxide + NAD+ + H2O
   note: natural substrates
   ids: BRENDA BS461626
- precorrin-3B synthase (EC 1.14.13.83): precorrin-3 + NADH + H+ + O2 = precorrin-3x + NAD+ + H2O
   note: natural substrates
   ids: BRENDA BS363719
- flavin-containing monooxygenase (EC 1.14.13.8): ethionamide + NADPH + O2 + H+ = 2-ethyl-N-hydroxypyridine-4-carbothioamide + NADP+ + H2O
   note: natural substrates
   ids: BRENDA BS386467
- flavin-containing monooxygenase (EC 1.14.13.8): thiacetazone + 2 NADPH + 2 O2 = (E)-{(2E)-[4-(acetylamino)benzylidene]hydrazinylidene}(amino)methanesulfinic acid + 2 NADP+ + H2O
   note: natural substrates
   ids: BRENDA BS386711
- trimethylamine monooxygenase (EC 1.14.13.148); flavin-containing monooxygenase (EC 1.14.13.8): tozasertib + NADPH + H+ + O2 = tozasertib N-oxide + NADP+ + H2O
   note: natural substrates
   ids: BRENDA BS419150
- phenol 2-monooxygenase (NADPH) (EC 1.14.13.7): 3 toluene + 3 NADPH + 3 H+ + 3 O2 = 2-cresol + 3-cresol + 4-cresol + 3 NADP+ + 3 H2O
   note: natural substrates
   ids: BRENDA BS386722
- vanillate monooxygenase (EC 1.14.13.82): veratric acid + NADPH + H+ + O2 = vanillic acid + NADP+ + H2O + formaldehyde
   note: natural substrates
   ids: BRENDA BS386762
- flavin-containing monooxygenase (EC 1.14.13.8): 1,1-dimethylhydrazine + NADPH + O2 = formaldehyde + CH3N2H3 + NADP+
   note: natural substrates
   ids: BRENDA BS231357
- vanillate monooxygenase (EC 1.14.13.82): vanillic acid + NADPH + H+ + O2 = protocatechuic acid + NADP+ + H2O + formaldehyde
   note: natural substrates
   ids: BRENDA BS386759
- vanillate monooxygenase (EC 1.14.13.82): isovanillic acid + NADPH + H+ + O2 = protocatechuic acid + NADP+ + H2O + formaldehyde
   note: natural substrates
   ids: BRENDA BS386511
- vanillate monooxygenase (EC 1.14.13.82): veratric acid + NADPH + H+ + O2 = isovanillic acid + NADP+ + H2O + formaldehyde
   note: natural substrates
   ids: BRENDA BS386761
- glycine betaine monooxygenase (EC 1.14.13.251): glycine betaine + NADPH + H+ + O2 = N,N-dimethylglycine + formaldehyde + NADP+ + H2O
   note: natural substrates
   ids: BRENDA BS461609
- pentachlorophenol monooxygenase (EC 1.14.13.50): pentachlorophenol + NADH + H+ + O2 = 2,3,5,6-tetrachloro-1,4-benzoquinone + NADP+ + chloride + H2O
   note: natural substrates
   ids: BRENDA BS461663
- 3-hydroxyphenylacetate 6-hydroxylase (EC 1.14.13.63): 2-hydroxyphenylacetate + NADPH + O2 = 2,5-dihydroxyphenylacetate + NADP+ + H2O
   note: natural substrates
   ids: BRENDA BS386058
- 4-nitrophenol 4-monooxygenase (EC 1.14.13.167): 2-chloro-4-nitrophenol + NADPH + H+ + O2 = 2-chloro-1,4-benzoquinone + nitrite + NADP+ + H2O
   note: natural substrates
   ids: BRENDA BS442160
- trimethylamine monooxygenase (EC 1.14.13.148); flavin-containing monooxygenase (EC 1.14.13.8): sulindac sulfide + NADPH + O2 = (S,R)-sulindac + NADP+ + H2O
   note: natural substrates
   ids: BRENDA BS386701
- salicylate 1-monooxygenase (EC 1.14.13.1): salicylate + O2 + NADPH + 2 H+ = catechol + CO2 + H2O + NADP+
   note: natural substrates
   ids: BRENDA BS413602
- FAD-dependent urate hydroxylase (EC 1.14.13.113): urate + NADPH + H+ + O2 = 5-hydroxyisourate + NADP+ + H2O
   note: natural substrates
   ids: BRENDA BS427568
- senecionine N-oxygenase (EC 1.14.13.101); flavin-containing monooxygenase (EC 1.14.13.8): (S)-nicotine + NADPH + O2 = (S)-nicotine N1-oxide + NADP+ + H2O
   note: natural substrates
   ids: BRENDA BS386007
- flavin-containing monooxygenase (EC 1.14.13.8): cimetidine + NADPH + O2 = cimetidine S-oxide + NADP+ + H2O
   note: natural substrates
   ids: BRENDA BS386401
- monocyclic monoterpene ketone monooxygenase (EC 1.14.13.105): dihydrocarvone + NADPH + H+ + O2 = 4-isopropenyl-7-methyloxepan-2-one + NADP+ + H2O
   note: natural substrates
   ids: BRENDA BR48905
- pentachlorophenol monooxygenase (EC 1.14.13.50): tetrachlorobenzoquinone + NADPH = tetrachlorohydroquinone + NADP+
   note: natural substrates
   ids: BRENDA BS375324
- phenol 2-monooxygenase (NADPH) (EC 1.14.13.7): 2 2-xylene + 2 NADPH + 2 H+ + 2 O2 = 2,3-dimethylphenol + 3,4-dimethylphenol + 2 NADP+ + 2 H2O
   note: natural substrates
   ids: BRENDA BS386062
- cyclohexanone monooxygenase (EC 1.14.13.22): cyclohexan-1,2-dione + NADPH + O2 = 1-oxa-2,3-dioxo-cycloheptane + NADP+ + H2O
   note: natural substrates
   ids: BRENDA BS288500
- cyclohexanone monooxygenase (EC 1.14.13.22): cyclohexan-1,4-dione + NADPH + O2 = 1-oxa-2,5-dioxo-cycloheptane + NADP+ + H2O
   note: natural substrates
   ids: BRENDA BS288497
- chlorophyllide-a oxygenase (EC 1.14.13.122): chlorophyllide d + O2 + NADPH + H+ = [7-formyl]-chlorophyllide d + H2O + NADP+
   note: natural substrates
   ids: BRENDA BS427411
- cyclohexanone monooxygenase (EC 1.14.13.22): dithiane + NADPH + H+ + O2 = (R)-dithiane sulfoxide + NADP+ + H2O
   note: natural substrates
   ids: BRENDA BS370254
- flavin-containing monooxygenase (EC 1.14.13.8): methylthioalkyl glucosinolate + NADPH + H+ + O2 = methylsulfinylalkyl glucosinolate S-oxide + NADP+ + H2O
   note: natural substrates, generic
   ids: BRENDA BS440326
- flavin-containing monooxygenase (EC 1.14.13.8): clomiphene + NADPH + H+ + O2 = clomiphene N-oxide + NADP+ + H2O
   note: natural substrates
   ids: BRENDA BS461562
- flavin-containing monooxygenase (EC 1.14.13.8): clomipramine + NADPH + H+ + O2 = clomipramine N-oxide + NADP+ + H2O
   note: natural substrates
   ids: BRENDA BS461563
- flavin-containing monooxygenase (EC 1.14.13.8): dasatinib + NADPH + H+ + O2 = dasatinib N-oxide + NADP+ + H2O
   note: natural substrates
   ids: BRENDA BS461580
- flavin-containing monooxygenase (EC 1.14.13.8): GSK5182 + NADPH + H+ + O2 = GSK5182 N-oxide + NADP+ + H2O
   note: natural substrates
   ids: BRENDA BS461610
- flavin-containing monooxygenase (EC 1.14.13.8): loxapine + NADPH + H+ + O2 = loxapine N-oxide + NADP+ + H2O
   note: natural substrates
   ids: BRENDA BS461639
- flavin-containing monooxygenase (EC 1.14.13.8): selegiline + NADPH + O2 = selegiline N-oxide + NADP+
   note: natural substrates
   ids: BRENDA BS375299
- tetracycline 11a-monooxygenase (EC 1.14.13.231): chlortetracycline + NADPH + H+ + O2 = 11a-hydroxychlortetracycline + NADP+ + H2O
   note: natural substrates
   ids: BRENDA BS436426
- tetracycline 11a-monooxygenase (EC 1.14.13.231): demeclocycline + NADPH + H+ + O2 = 11a-hydroxydemeclocycline + NADP+ + H2O
   note: natural substrates
   ids: BRENDA BS436454
- tetracycline 11a-monooxygenase (EC 1.14.13.231): doxycycline + NADPH + H+ + O2 = 11a-hydroxydoxycycline + NADP+ + H2O
   note: natural substrates
   ids: BRENDA BS436466
- tetracycline 11a-monooxygenase (EC 1.14.13.231): minocycline + NADPH + H+ + O2 = 11a-hydroxyminocycline + NADP+ + H2O
   note: natural substrates
   ids: BRENDA BS436510
- flavin-containing monooxygenase (EC 1.14.13.8): 10-N-(n-octylamino)-2-(trifluoromethyl) phenothiazine + NADPH + O2 = 10-N-(n-octylamino)-2-(trifluoromethyl) phenothiazine N-oxide + NADP+ + H2O
   note: natural substrates
   ids: BRENDA BS386034
- flavin-containing monooxygenase (EC 1.14.13.8): amphetamine + NADPH + O2 = amphetamine N-oxide + NADP+ + H2O
   note: natural substrates
   ids: BRENDA BS386226
- senecionine N-oxygenase (EC 1.14.13.101); flavin-containing monooxygenase (EC 1.14.13.8): cysteamine + NADPH + O2 = cysteamine N-oxide + NADP+ + H2O
   note: natural substrates
   ids: BRENDA BS386422
- flavin-containing monooxygenase (EC 1.14.13.8): demeton-O + NADPH + O2 = demeton-O sulfoxide + NADP+ + H2O
   note: natural substrates
   ids: BRENDA BS386441
- flavin-containing monooxygenase (EC 1.14.13.8): ethiofencarb + NADPH + O2 = ethiofencarb sulfoxide + NADP+ + H2O
   note: natural substrates
   ids: BRENDA BS386466
- flavin-containing monooxygenase (EC 1.14.13.8): methiocarb + NADPH + O2 = methiocarb sulfoxide + NADP+ + H2O
   note: natural substrates
   ids: BRENDA BS386572
- flavin-containing monooxygenase (EC 1.14.13.8): phenethylamine + NADPH + O2 = phenethylamine N-oxide + NADP+ + H2O
   note: natural substrates
   ids: BRENDA BS386656
- phenol 2-monooxygenase (NADPH) (EC 1.14.13.7): 2 ethynylbenzene + NADPH + 3 O2 = 2-ethynylphenol + 2-hydroxy-6-oxo-octa-2,4-dien-7-ynoic acid + NADP+ + H2O
   note: natural substrates
   ids: BRENDA BS386657
- flavin-containing monooxygenase (EC 1.14.13.8): S-farnesylcysteine + NADPH + O2 = S-farnesylcysteine S-oxide + NADP+ + H2O
   note: natural substrates
   ids: BRENDA BS386691
- flavin-containing monooxygenase (EC 1.14.13.8): thiacetazone + 2 NADPH + 2 H+ + 2 O2 = thiacetazone carbodiimide + 2 NADP+ + 2 H2O
   note: natural substrates
   ids: BRENDA BS386712
- tetracycline 11a-monooxygenase (EC 1.14.13.231); flavin-containing monooxygenase (EC 1.14.13.8): tigecycline + NADPH + O2 = 11a-hydroxytigecycline + NADP+ + H2O
   note: natural substrates
   ids: BRENDA BS386721
- flavin-containing monooxygenase (EC 1.14.13.8): tyramine + NADPH + O2 = tyramine N-oxide + NADP+ + H2O
   note: natural substrates
   ids: BRENDA BS386728
- ketosteroid monooxygenase (EC 1.14.13.54): a ketosteroid + NADPH + H+ + O2 = a steroid ester/lactone + NADP+ + H2O
   note: natural substrates, generic
   ids: BRENDA BR651
- flavin-containing monooxygenase (EC 1.14.13.8): [7-(2,6-dichloro-phenyl)-5-methyl-benzo[1,2,4]triazin-3-yl]-[4-(2-pyrrolidin-1-yl-ethoxy)-phenyl]-amine + NADPH + H+ + O2 = [7-(2,6-dichlorophenyl)-5-methyl-benzo[1,2,4]triazin-3-yl]-(4-[2-(1-oxy-pyrrolidin-1-yl)-ethoxy]-phenyl)-amine + NADP+ + H2O
   note: natural substrates
   ids: BRENDA BS395022
- flavin-containing monooxygenase (EC 1.14.13.8): clozapine + NADPH + H+ + O2 = clozapine N-oxide + NADP+ + H2O
   note: natural substrates
   ids: BRENDA BS396709
- flavin-containing monooxygenase (EC 1.14.13.8): indole + NADPH + H+ + O2 = indole N-oxide + NADP+ + H2O
   note: natural substrates
   ids: BRENDA BS461623
- flavin-containing monooxygenase (EC 1.14.13.8): itopride + NADPH + H+ + O2 = itopride N-oxide + NADP+ + H2O
   note: natural substrates
   ids: BRENDA BS397490
- flavin-containing monooxygenase (EC 1.14.13.8): xanomeline + NADPH + H+ + O2 = xanomeline N-oxide + NADP+ + H2O
   note: natural substrates
   ids: BRENDA BS398575
- magnesium-protoporphyrin IX monomethyl ester (oxidative) cyclase (EC 1.14.13.81): magnesium-protoporphyrin IX 13-monomethyl ester + NADPH + H+ + O2 = magnesium-protochlorophyllide + NADP+ + H2O
   note: natural substrates
   ids: BRENDA BS386566
- magnesium-protoporphyrin IX monomethyl ester (oxidative) cyclase (EC 1.14.13.81): Mg-protoporphyrin IX monomethyl ester + O2 + NADPH + H+ = Mg-protochlorophyllide + NADP+ + H2O
   note: natural substrates
   ids: BRENDA BS394914
- L-ornithine N5-monooxygenase (NADPH) (EC 1.14.13.195): L-lysine + NADPH + H+ + O2 = L-lysine N6-oxide + NADP+ + H2O
   note: natural substrates
   ids: BRENDA BS407250
- flavin-containing monooxygenase (EC 1.14.13.8): N,N-dimethylamphetamine + NADPH + H+ + O2 = N,N-dimethylamphetamine N-oxide + NADP+ + H2O
   note: natural substrates
   ids: BRENDA BS407279
- methane monooxygenase (soluble) (EC 1.14.13.25): methane + reduced acceptor + H* + O2 = methanol + acceptor + H2O
   note: natural substrates, generic
   ids: BRENDA BS448353
- methane monooxygenase (soluble) (EC 1.14.13.25): methane + duroquinol + O2 = methanol + duroquinone + H2O
   note: natural substrates
   ids: BRENDA BS389158